Caption: The sulfate assimilation pathway in mycobacteria.
Paper: Drug Targets in Mycobacterial Sulfur Metabolism. Devayani P. Bhave, et al. Infect Disord Drug Targets. ;7(2):140-158. PMC3106421, F3
Pathway figure: The sulfate assimilation pathway in mycobacteria
